Organism: Homo sapiens

Regulation collected from pathway and interaction resources:
1. Signalling regulators without a cited paper, each activates [this gene product]: PLD1, PLD2 [Wang]
2. STAT3 (Signal transducer and activator of transcription 3) induces transcription of [this gene product] [TFactS; PMID 16293640]
3. Binding partners, no direction known: CTNND1 [IntAct, Lit-BM-17; PMID 20123964]

Intercellular roles and location: cell surface, cell surface enzyme, extracellular, intracellular, plasma membrane, plasma membrane transmembrane, receptor, transmembrane

Target: PLPP3
Identifier: O14495
Protein name: Phospholipid phosphatase 3